Melanocortin‐4 receptor complexity in energy homeostasis,obesity and drug development strategies
Melanocortin‐4 receptor complexity in energy homeostasis,obesity and drug development strategies. Munazza Tamkeen Fatima, et al. Diabetes Obes Metab. 2022 Apr;24(4):583-598. PMC9302617, F2

β‐arrestin signalling pathway. Schematic elucidating the mechanism of gain‐of‐function induced by a mutation (yellow diamond) in the melanocortin 4‐receptor (MC4R). The mutation causes an increase in the cell‐surface expression of MC4R, possibly via reduced internalization or rapid recycling, causing increased cyclic adenosine monophosphate (cAMP) production, as well as increased production of protein kinase A (PKA) and cAMP‐regulated guanine nucleotide exchange factors (Epac). AC, adenylyl cyclase; GDP, guanosine diphosphate; GTP, guanosine triphosphate; MSH, melanocyte‐stimulating hormone;
